Targets of RIM101
Saccharomyces cerevisiae S288C, Saccharomyces Genome Database

Regulator gene: YHL027W, alkaline-responsive transcriptional regulator RIM101

Targets (71):
- SMP1 (YBR182C), Smp1p: microarray RNA expression level
- PHO89 (YBR296C), Pho89p: microarray RNA expression level
- GPD1 (YDL022W), glycerol-3-phosphate dehydrogenase (NAD(+)) GPD1: microarray RNA expression level
- YDL023C: microarray RNA expression level
- BSC1 (YDL037C), Bsc1p: microarray RNA expression level
- YDL241W, uncharacterized protein: microarray RNA expression level
- YDR209C, uncharacterized protein: microarray RNA expression level
- YDR210W-A, gag protein: microarray RNA expression level
- GIC2 (YDR309C), Gic2p: microarray RNA expression level
- SOM1 (YEL059C-A), Som1p: microarray RNA expression level
- PRB1 (YEL060C), proteinase B: microarray RNA expression level
- LEU1 (YGL009C), 3-isopropylmalate dehydratase LEU1: microarray RNA expression level
- ZRT1 (YGL255W), high-affinity Zn(2+) transporter ZRT1: microarray RNA expression level
- PIL1 (YGR086C), lipid-binding protein PIL1: microarray RNA expression level
- TPO2 (YGR138C), spermine transporter: microarray RNA expression level
- ARN1 (YHL040C), siderophore transporter: microarray RNA expression level
- ARN2 (YHL047C), siderophore transporter: microarray RNA expression level
- BAT1 (YHR208W), branched-chain-amino-acid transaminase BAT1: microarray RNA expression level
- YHR214C-C, gag protein: microarray RNA expression level
- YHR214W, uncharacterized protein: microarray RNA expression level
- BAR1 (YIL015W), aspartyl protease BAR1: microarray RNA expression level
- QDR2 (YIL121W), cation transporter: microarray RNA expression level
- ELO1 (YJL196C), fatty acid elongase ELO1: microarray RNA expression level
- PHD1 (YKL043W), Phd1p: microarray RNA expression level
- CWP1 (YKL096W), Cwp1p: microarray RNA expression level
- LMO1 (YLL007C), Lmo1p: microarray RNA expression level
- HSP104 (YLL026W), chaperone ATPase HSP104: microarray RNA expression level
- AQY2 (YLL052C), Aqy2p: microarray RNA expression level
- YLL053C, uncharacterized protein: microarray RNA expression level
- YLR035C-A, gag-pol fusion protein: microarray RNA expression level
- FRE8 (YLR047C), putative ferric-chelate reductase: chromatin immunoprecipitation-chip
- RPS0B (YLR048W), 40S ribosomal protein uS2 RPS0B: chromatin immunoprecipitation-chip
- YLR227W-A, gag protein: microarray RNA expression level
- YLR256W-A, gag protein: microarray RNA expression level
- ACO1 (YLR304C), aconitate hydratase ACO1: microarray RNA expression level
- DIC1 (YLR348C), Dic1p: microarray RNA expression level
- YLR349W: microarray RNA expression level
- YML045W-A, gag protein: microarray RNA expression level
- YML131W, uncharacterized protein: microarray RNA expression level
- PLB2 (YMR006C), lysophospholipase: microarray RNA expression level
- YMR046C, gag protein: microarray RNA expression level
- GAT2 (YMR136W), Gat2p: microarray RNA expression level
- DDR48 (YMR173W), DNA damage-responsive protein 48: microarray RNA expression level
- YMR173W-A: microarray RNA expression level
- SCW10 (YMR305C), putative family 17 glucosidase: microarray RNA expression level
- FET4 (YMR319C), Fet4p: microarray RNA expression level
- YNL057W: microarray RNA expression level
- YNL058C, uncharacterized protein: microarray RNA expression level
- YNL208W, uncharacterized protein: microarray RNA expression level
- ALP1 (YNL270C), arginine permease ALP1: microarray RNA expression level
- GOR1 (YNL274C), glyoxylate reductase: microarray RNA expression level
- YNL284C-A, gag protein: microarray RNA expression level
- AGA1 (YNR044W), Aga1p: microarray RNA expression level
- YOL014W, uncharacterized protein: microarray RNA expression level
- CMK2 (YOL016C), calmodulin-dependent protein kinase CMK2: microarray RNA expression level
- GAS5 (YOL030W), 1,3-beta-glucanosyltransferase: microarray RNA expression level
- ZEO1 (YOL109W), Zeo1p: microarray RNA expression level
- HPF1 (YOL155C), mannoprotein: microarray RNA expression level
- ENB1 (YOL158C), Enb1p: microarray RNA expression level
- MSA1 (YOR066W), Msa1p: microarray RNA expression level
- YOR192C-B, gag-pol fusion protein: microarray RNA expression level
- MCH5 (YOR306C), riboflavin transporter: microarray RNA expression level
- FAA1 (YOR317W), long-chain fatty acid-CoA ligase FAA1: microarray RNA expression level
- FIT2 (YOR382W), Fit2p: microarray RNA expression level
- FIT3 (YOR383C), Fit3p: microarray RNA expression level
- YOR389W, uncharacterized protein: microarray RNA expression level
- YPL088W, aldo-keto reductase superfamily protein: microarray RNA expression level
- HSP82 (YPL240C), Hsp90 family chaperone HSP82: microarray RNA expression level
- YPL277C, uncharacterized protein: microarray RNA expression level
- YPL278C, uncharacterized protein: microarray RNA expression level
- YPR158W-B, gag-pol fusion protein: microarray RNA expression level
